1,6-anhydro-N-acetylmuramate degradation in Methylorubrum populi (strain ATCC BAA-705 / NCIMB 13946 / BJ001) (Methylobacterium populi)

Class: Amino-sugar metabolism

Member: Anhydro-N-acetylmuramic acid kinase, gene anmK (Mpop_3172), UniProt B1ZHK6, EC 2.7.1.170
  1,6-anhydro-N-acetyl-beta-muramate + ATP + H2O = N-acetyl-D-muramate 6-phosphate + ADP + H(+) [RHEA:24952]
  Function: Catalyzes the specific phosphorylation of 1,6-anhydro-N-acetylmuramic acid (anhMurNAc) with the simultaneous cleavage of the 1,6-anhydro ring, generating MurNAc-6-P. Is required for the utilization of anhMurNAc either imported from the medium or derived from its own cell wall murein, and thus plays a role in cell wall recycling.
  Evidence for the pathway: by sequence model
